Compound: 6-(3,3-Dimethylallyl)galangin
KEGG compound C11576
Also called: 6-(3,3-DMA)galangin

[Properties]
- Formula: C20H18O5
- Exact mass: 338.1154
- Mol weight: 338.35

[Classification]
- Lipids > PK  Polyketides > PK12 Flavonoids > PK1211 Flavones and Flavonols
- Phytochemical compounds > Flavonoids > Flavonoids > Flavonols

[Cross-references]
- PubChem: 13741
- LIPIDMAPS: LMPK12111640
- KNApSAcK: C00004988
- NIKKAJI: J1.419.605F
